1,2-dihexadecanoyl-sn-glycero-3-phospho-(1D-myo-inositol-4,5-bisphosphate) (cpd41206) in ModelSEED biochemistry

formula C41H76O19P3, charge -5; SMILES CCCCCCCCCCCCCCCC(=O)OC[C@H](COP(=O)([O-])O[C@@H]1[C@H](O)[C@H](O)[C@@H](OP(=O)([O-])[O-])[C@H](OP(=O)([O-])[O-])[C@H]1O)OC(=O)CCCCCCCCCCCCCCC; InChIKey HKWJHKSHEWVOSS-MRQSADPDSA-I

Synonyms: (2R)-2,3-bis(hexadecanoyloxy)propyl (1R,2R,3S,4R,5R,6S)-2,3,6-trihydroxy-4,5-bis(phosphonatooxy)cyclohexyl phosphate; 1,2-dipalmitoyl-sn-glycero-3-phospho-(1D-myo-inositol 4,5-bisphosphate)(5-); PIP2[4',5'](16:0/16:0)(5-); PtdIns(4,5)P2diC16 (5-)

ChEBI 83423

Formed in:
- H2O + 1,2-dihexadecanoyl-sn-glycero-3-phospho-(1D-myo-inositol-3,4,5-trisphosphate) <=> Phosphate + 1,2-dihexadecanoyl-sn-glycero-3-phospho-(1D-myo-inositol-4,5-bisphosphate) (rxn51750)
- GTP + 1,2-dihexadecanoyl-sn-glycero-3-phospho-(1D-myo-inositol-5-phosphate) <=> GDP + H+ + 1,2-dihexadecanoyl-sn-glycero-3-phospho-(1D-myo-inositol-4,5-bisphosphate) (rxn54000)
- ATP + 1,2-dihexadecanoyl-sn-glycero-3-phospho-(1D-myo-inositol-5-phosphate) <=> ADP + H+ + 1,2-dihexadecanoyl-sn-glycero-3-phospho-(1D-myo-inositol-4,5-bisphosphate) (rxn54003)
- ATP + 1,2-dihexadecanoyl-sn-glycero-3-phospho-(1D-myo-inositol-4-phosphate) <=> ADP + H+ + 1,2-dihexadecanoyl-sn-glycero-3-phospho-(1D-myo-inositol-4,5-bisphosphate) (rxn55845)
Consumed in:
- H2O + 1,2-dihexadecanoyl-sn-glycero-3-phospho-(1D-myo-inositol-4,5-bisphosphate) => Phosphate + 1,2-dihexadecanoyl-sn-glycero-3-phospho-(1D-myo-inositol-4-phosphate) (rxn51753)